COX5A: pathway-derived functional interactions
Reactome functional interaction network. Organism: Homo sapiens.

- COX5A inhibits (-) and is acted on by [activation, inhibition] HIGD1C.
- COX5A is acted on by [activation] HIGD1A, HIGD2A, RAB5IF.
- COX5A is acted on by [catalysis, same complex, shared input] COA3.
- COX5A is acted on by [catalysis] COA5, COQ10A, COQ10B, COX11, COX15, COX16, COX19, SCO1, SCO2.
- COX5A is functionally linked, without direction, to [catalysis, inhibition] CYCS.
- COX5A is functionally linked, without direction, to [same complex, same reaction, shared input] COX6A1, COX6A2, COX6B1, COX6B2, COX7A1, COX7A2, COX7A2L, COX7B, COX7C, COX8A, COX8C, MT-CO1, MT-CO2, MT-CO3, NDUFA4.
- COX5A is functionally linked, without direction, to [same complex, same reaction] COX4I1, COX4I2, COX5B, COX6C.
- COX5A is functionally linked, without direction, to [same complex, shared input] AFG3L2, CMC1, COA1, COX14, SMIM20, SURF1.
- COX5A is functionally linked, without direction, to [same complex] TIMM21.
- COX5A is functionally linked, without direction, to [same reaction] PET100, PET117, PNKD, TACO1, TMEM223.
- COX5A is functionally linked, without direction, to [shared input] COX17.